Rosiglitazone
Danio rerio, Comparative Toxicogenomics Database, MeSH D000077154

Rosiglitazone results in decreased expression of mRNA:
- apoea, mttp, pparaa (PMID 38860666)
- fabp10a (PMID 25663337)
- pck1 (PMID 17446233)

Rosiglitazone results in increased expression of mRNA:
- apoa1a, cpt2, pon1 (PMID 38860666)
- cyp2k18 (PMID 28069987)

Interactions in context:
- Rosiglitazone binds to and results in increased activity of ESR2A protein (PMID 33049310)
- Rosiglitazone binds to and results in increased activity of ESR2B protein (PMID 33049310)
- Rosiglitazone inhibits the reaction [4,4'-bisphenol F results in increased expression of PCK1 mRNA] (PMID 30218961)
- Rosiglitazone inhibits the reaction [Dexamethasone results in increased expression of PCK1 mRNA] (PMID 17446233)
- Rosiglitazone binds to and results in increased activity of THRB protein (PMID 33049310)

Effects on cell and tissue processes:
- Rosiglitazone affects embryo development, in Body Regions (PMID 34302850)
- Rosiglitazone affects embryo development, in Yolk Sac (PMID 34302850)
- Rosiglitazone affects embryo development, in Embryo, Nonmammalian (PMID 38860666)
- [Rosiglitazone affects embryo development] which affects pancreas development, in Body Regions, Pancreas (PMID 34302850)
- [Rosiglitazone affects embryo development] which affects pancreas development, in Body Regions, Pancreas, Exocrine (PMID 34302850)
- [Rosiglitazone affects embryo development] which results in decreased swim bladder inflation, in Embryo, Nonmammalian, Air Sacs (PMID 38860666)
- Rosiglitazone affects embryonic organ development, in Embryo, Nonmammalian, Liver (PMID 25663337)
- Rosiglitazone affects feeding behavior, in Embryo, Nonmammalian, Yolk Sac (PMID 38860666)
- Rosiglitazone results in decreased heart contraction, in Embryo, Nonmammalian (PMID 25663337)
- Rosiglitazone affects lipid metabolic process, in Embryo, Nonmammalian (PMID 34302850)
- [Rosiglitazone affects lipid metabolic process] which results in increased abundance of Lipids, in Embryo, Nonmammalian (PMID 34302850)
- [Rosiglitazone results in decreased swim bladder inflation] which results in decreased locomotion, in Embryo, Nonmammalian, Air Sacs (PMID 38860666)
- Rosiglitazone affects pancreas development, in Embryo, Nonmammalian, Pancreas (PMID 34302850)
- Rosiglitazone affects pancreas development, in Embryo, Nonmammalian, Pancreas, Exocrine (PMID 34302850)
- [Docosahexaenoic Acids co-treated with Rosiglitazone] results in increased positive regulation of sequestering of triglyceride, in Adipose Tissue, White (PMID 26812627)
- Rosiglitazone results in increased positive regulation of sequestering of triglyceride, in Adipose Tissue, White (PMID 26812627)
- T 0070907 inhibits the reaction [Rosiglitazone results in increased positive regulation of sequestering of triglyceride], in Adipose Tissue, White (PMID 26812627)
- UVI 3003 inhibits the reaction [Rosiglitazone results in increased positive regulation of sequestering of triglyceride], in Adipose Tissue, White (PMID 26812627)
- Rosiglitazone results in decreased swim bladder inflation, in Embryo, Nonmammalian, Air Sacs (PMID 38860666)
